PLA2G6 (Homo sapiens): relations recorded in HumanCyc
These relations were computed from reaction records, so a cited paper may support only one of the underlying steps.

PLA2G6 catalyses a step that follows the step catalysed by CEPT1 [PMID 1904318, 2925608, 2925633, 3346321, 8083230, 8228618 and 23 more]; CHPT1 [PMID 9671731, 10191259, 10359595, 10893425, 11080672, 12216837 and 6 more]; LPCAT1 [PMID 1904318, 2925608, 3346321, 8083230, 8228618, 9417066 and 23 more]; LPCAT2 [PMID 1904318, 2925608, 3346321, 8083230, 8228618, 9417066 and 23 more]; LPCAT3 [PMID 1904318, 2925608, 2925633, 3346321, 8083230, 8228618 and 28 more]; LPCAT4 [PMID 1904318, 2925608, 2925633, 3346321, 8083230, 8228618 and 28 more].
PLA2G6 catalyses a step that precedes the step catalysed by CLC; LGALS13; LPCAT1 [PMID 1904318, 2925608, 8083230, 9417066, 9705332, 10085124 and 18 more]; LPCAT2 [PMID 1904318, 2925608, 8083230, 9417066, 9705332, 10085124 and 18 more]; LPCAT3 [PMID 1904318, 2925608, 2925633, 8083230, 9417066, 9705332 and 23 more]; LPCAT4 [PMID 1904318, 2925608, 2925633, 8083230, 9417066, 9705332 and 23 more]; LYPLA1; LYPLA2; PLA2G15; PNPLA6.